One subsystem of iECSF_1327, a genome-scale metabolic model of Escherichia coli SE15: 15 reactions and 10 genes.

reaction | equation | compartment | EC | gene rule | PMID
Murein polymerizing transglycosylase | 2 Undecaprenyl-diphospho-N-acetylmuramoyl-(N-acetylglucosamine)-L-ala-D-glu-meso-2,6-diaminopimeloyl-D-ala-D-ala [cytosol] => 2 H+ [cytosol] + Two linked disacharide pentapeptide murein units (uncrosslinked, middle of chain) [periplasm] + 2 Undecaprenyl diphosphate [cytosol] | several | - | (ECSF_3217 and ECSF_0968) or (ECSF_0162 and ECSF_0968) or (ECSF_0968 and ECSF_2363) | -
Murein crosslinking transpeptidase 1A:(A2pm->D-ala) (periplasm) | Two linked disacharide pentapeptide murein units (uncrosslinked, middle of chain) => D-Alanine + Two disacharide linked murein units, pentapeptide crosslinked tetrapeptide (A2pm->D-ala) (middle of chain) | periplasm | - | ECSF_0094 or ECSF_0574 or ECSF_0162 or ECSF_3217 | -
Murein D,D-carboxypeptidase (murein5px4p) (periplasm) | H2O + Two disacharide linked murein units, pentapeptide crosslinked tetrapeptide (A2pm->D-ala) (middle of chain) => D-Alanine + Two disacharide linked murein units, tetrapeptide corsslinked tetrapeptide (A2pm->D-ala) (middle of chain) | periplasm | 3.4.16.4 | ECSF_0571 or ECSF_3014 or ECSF_0764 or ECSF_1901 | -
Murein L,D-carboxypeptidase (murein5px4p) (periplasm) | H2O + Two disacharide linked murein units, pentapeptide crosslinked tetrapeptide (A2pm->D-ala) (middle of chain) => D-Alanyl-D-alanine + Two disacharide linked murein units, tripeptide crosslinked tetrapeptide (A2pm->D-ala) (middle of chain) | periplasm | 3.4.17.13 | - | -
Murein crosslinking transpeptidase 1B:(A2pm->A2pm) (periplasm) | Two linked disacharide pentapeptide murein units (uncrosslinked, middle of chain) => D-Alanyl-D-alanine + Two disacharide linked murein units, pentapeptide corsslinked tripeptide (A2pm->A2pm) (middle of chain) | periplasm | - | ECSF_0162 or ECSF_3217 | -
Murein L,D-carboxypeptidase (murein5px3p) (periplasm) | H2O + Two disacharide linked murein units, pentapeptide corsslinked tripeptide (A2pm->A2pm) (middle of chain) => D-Alanyl-D-alanine + Two disacharide linked murein units, tripeptide crosslinked tripeptide (A2pm->A2pm) (middle of chain) | periplasm | 3.4.17.13 | - | -
Murein D,D-carboxypeptidase (murein5p5p) (periplasm) | H2O + Two linked disacharide pentapeptide murein units (uncrosslinked, middle of chain) => D-Alanine + Two linked disacharide pentapeptide and tetrapeptide murein units (uncrosslinked, middle of chain) | periplasm | 3.4.16.4 | ECSF_0571 or ECSF_3014 or ECSF_0764 or ECSF_1901 | -
Murein D,D-carboxypeptidase (murein5p4p) (periplasm) | H2O + Two linked disacharide pentapeptide and tetrapeptide murein units (uncrosslinked, middle of chain) => D-Alanine + Two linked disacharide tetrapeptide murein units (uncrosslinked, middle of chain) | periplasm | 3.4.16.4 | ECSF_0571 or ECSF_3014 or ECSF_0764 or ECSF_1901 | -
Murein L,D-carboxypeptidase (murein4p4p) (periplasm) | H2O + Two linked disacharide tetrapeptide murein units (uncrosslinked, middle of chain) => D-Alanine + Two linked disacharide tetrapeptide and tripeptide murein units (uncrosslinked, middle of chain) | periplasm | 3.4.17.13 | - | -
Murein L,D-carboxypeptidase (murein4p3p) (periplasm) | H2O + Two linked disacharide tetrapeptide and tripeptide murein units (uncrosslinked, middle of chain) => D-Alanine + Two linked disacharide tripeptide murein units (uncrosslinked, middle of chain) | periplasm | 3.4.17.13 | - | -
Murein L,D-carboxypeptidase (murein5p5p) (periplasm) | H2O + Two linked disacharide pentapeptide murein units (uncrosslinked, middle of chain) => D-Alanyl-D-alanine + Two linked disacharide pentapeptide and tripeptide murein units (uncrosslinked, middle of chain) | periplasm | 3.4.17.13 | - | -
Murein D,D-carboxypeptidase (murein5p3p) (periplasm) | H2O + Two linked disacharide pentapeptide and tripeptide murein units (uncrosslinked, middle of chain) => D-Alanine + Two linked disacharide tetrapeptide and tripeptide murein units (uncrosslinked, middle of chain) | periplasm | 3.4.16.4 | ECSF_0571 or ECSF_3014 or ECSF_0764 or ECSF_1901 | -
Murein polymerizing transglycosylase 2 (three linked units) | Two linked disacharide pentapeptide murein units (uncrosslinked, middle of chain) [periplasm] + Undecaprenyl-diphospho-N-acetylmuramoyl-(N-acetylglucosamine)-L-ala-D-glu-meso-2,6-diaminopimeloyl-D-ala-D-ala [cytosol] => H+ [cytosol] + Three linked disacharide pentapeptide murein units (uncrosslinked, middle of chain) [periplasm] + Undecaprenyl diphosphate [cytosol] | several | - | (ECSF_3217 and ECSF_0968) or (ECSF_0162 and ECSF_0968) or (ECSF_0968 and ECSF_2363) | -
Murein crosslinking transpeptidase 1A:(A2pm->D-ala) (periplasm) | Three linked disacharide pentapeptide murein units (uncrosslinked, middle of chain) => 2 D-Alanine + Three disacharide linked murein units (pentapeptide crosslinked tetrapeptide (A2pm->D-ala) tetrapeptide corsslinked tetrapeptide (A2pm->D-ala)) (middle of chain) | periplasm | - | ECSF_0094 or ECSF_0574 or ECSF_3217 or ECSF_0162 | -
Murein D,D-carboxypeptidase (murein5px4px4p) (periplasm) | H2O + Three disacharide linked murein units (pentapeptide crosslinked tetrapeptide (A2pm->D-ala) tetrapeptide corsslinked tetrapeptide (A2pm->D-ala)) (middle of chain) => D-Alanine + Three disacharide linked murein units (tetrapeptide crosslinked tetrapeptide (A2pm->D-ala) & tetrapeptide corsslinked tetrapeptide (A2pm->D-ala)) (middle of chain) | periplasm | 3.4.16.4 | ECSF_0571 or ECSF_3014 or ECSF_0764 or ECSF_1901 | -

Genes: ECSF_0094, ECSF_0574, ECSF_0162, ECSF_3217, ECSF_0571, ECSF_3014, ECSF_0764, ECSF_1901, ECSF_0968, ECSF_2363

Subsystem: Murein Biosynthesis